Text mining of the figure suggests these Drosophila melanogaster genes: CAP, tf, Gsc, cyst, cb

Caption: Ovaries of Drosophila house different types of cells. (A) The adult ovary of Drosophila consists of 16–20 ovarioles, and the germarium of each ovariole has different types of cells. The germline stem cells (GSCs) strictly maintain and differentiate under the regulation of signals from the somatic cells. At every stage of early cell division, the GSCs are surrounded by somatic cells for their proper regulation. GSCs divide into cystoblasts (CBs), which later undergo four rounds of mitotic division to generate a 16-cells cyst. In the end, only one cell among these 16-cell cysts differentiates as an oocyte. (B) The third instar larval ovary of Drosophila, also consists of somatic cells and germ cells. Before pupation, most of the terminal filaments (TF) cells has formed. While the TF cells completely formed at the early pupal stage. The germ cells can be identified with a germ cell-specific marker (anti-vasa). However, only the germ cells with single dot-shaped spectrosome were considered as PGCs.
Paper: Cyromazine affects the ovarian germ cells of Drosophila via the ecdysone signaling pathway. Muhammad Zaryab Khalid, et al. Front Physiol. 2022;13:992306. PMC9557234, F1
Pathway figure: Cyromazine affects the ovarian germ cells of Drosophila via the ecdysone signaling pathway
